Caption: Mechanical properties of the ECM are sensed by the adipocyte via a range of membrane-bound mechanosensors, including integrins, syndecan 4 (SDC4), focal adhesion (FA) complex proteins, and Caveolin-1 (Cav-1), the principal component of caveolae in adipocytes. These mechanosensors dynamically regulate the transfer of extracellular/intracellular mechanical signals inside/outside the cell. ECM-mediated activation of the FA protein vinculin (Vinc), talin (Tal), and focal adhesion kinase (FAK) produces downstream signaling events regulating the activity of Rho family member A (RhoA). RhoA activation, which is also mediated by increased cell-level stiffness and SDC4-induced phosphorylation of extracellular signal-regulated kinase, leads to activation of the Ras homologous (Rho)/Rho-associated kinase (ROCK) signaling pathway and a consequent increase in tension of the actomyosin cytoskeleton. This promotes the nuclear translocation of the transcriptional factors Yes-associated protein (YAP) and transcriptional co-activator with PDZ-binding motif (TAZ) resulting in transcriptional control of genes that sustain ECM homeostasis and adipocyte survival. The increased cellular tension also induces the expression of tumor necrosis factor-α (TNFα), which in turn, stimulates lipolysis through activation of cAMP-dependent protein kinase A (PKA) and its phosphorylation of perilipin-1 (PLIN1) and hormone-sensitive lipase (HSL). The interaction between phosphorylated PLIN1 and HSL allows HSL to translocate from the cytosol to the lipid droplet where it promotes lipolysis. Activation of lipolysis may, in turn, counterbalance the adipocyte hypertrophy-induced cellular tension.
Paper: Towards an understanding of the mechanoreciprocity process in adipocytes and its perturbation with aging. Maria De Luca, et al. Mech Ageing Dev. ;197:111522-111522. PMC9382901, F1
Pathway figure: Mechanosensing machinery in the adipocyte and its impact on white adipose tissue (WAT) expansion
